Phosphorylated pheromone alpha factor receptor (Pheromone alpha factor receptor, STE2, UniProt D6VTK4)

Organism: Saccharomyces cerevisiae S288C
Modifications: Phosphate on STE2

Function:
Receptor for alpha-factor pheromone; seven transmembrane-domain GPCR that interacts with both pheromone and a heterotrimeric G protein to initiate the signaling response that leads to mating between haploid a and alpha cells. - SGD

Regulation:
Casein kinase I homolog 1 inhibits (-) Phosphorylated pheromone alpha factor receptor
Casein kinase I homolog 2 inhibits (-) Phosphorylated pheromone alpha factor receptor